Reaction: Trans Hex 2 enoyl CoA + FADH2 = hexanoyl-CoA + FAD
Not balanced or not checked.

The same reaction in each source database:
- BiGG: Flavin adenine dinucleotide reduced + Trans Hex 2 enoyl CoA C27H40N7O17P3S = Flavin adenine dinucleotide oxidized + Hexanoyl-CoA (n-C6:0CoA)

Names: Hexanoyl-CoA dehydrogenase

Source identifiers: BiGG HXCOADm
MetaNetX MNXR158942
